Ortholog: sialic acid binding Ig-like lectin 14
KEGG ortholog K24329
Symbol: SIGLEC14

[Functional classification]
  KEGG Orthology (KO) > Brite Hierarchies > Protein families: signaling and cellular processes > Lectins
  Lectins > I-type lectins (Siglecs)

[Genes in model organisms]
  Homo sapiens (human): SIGLEC14

[References]
  Angata T et al. Discovery of Siglec-14, a novel sialic acid receptor undergoing concerted evolution with Siglec-5 in primates. FASEB J 20:1964-73 (2006) PMID:17012248
  Ali SR et al. Siglec-5 and Siglec-14 are polymorphic paired receptors that modulate neutrophil and amnion signaling responses to group B Streptococcus. J Exp Med 211:1231-42 (2014) PMID:24799499
